Drug: Amlexanox (JAN/USAN/INN)
KEGG drug D01828
Also called: Aphthasol (TN); Solfa (TN)

## Properties
Formula: C16H14N2O4
Exact mass: 298.0954
Mol weight: 298.29

## Efficacy
Antiallergic, Mediator release inhibitor

## Class
Anti-allergic agent
DG01805  Mediator release inhibitor

## Classification
Anatomical Therapeutic Chemical (ATC) classification > A ALIMENTARY TRACT AND METABOLISM > A01 STOMATOLOGICAL PREPARATIONS > A01A STOMATOLOGICAL PREPARATIONS > A01AD Other agents for local oral treatment > A01AD07 Amlexanox
Anatomical Therapeutic Chemical (ATC) classification > R RESPIRATORY SYSTEM > R03 DRUGS FOR OBSTRUCTIVE AIRWAY DISEASES > R03D OTHER SYSTEMIC DRUGS FOR OBSTRUCTIVE AIRWAY DISEASES > R03DX Other systemic drugs for obstructive airway diseases > R03DX01 Amlexanox
Drug groups > Anti-allergic agent > DG01805  Mediator release inhibitor

## Comment
ATC code: A01AD07 R03DX01

## Cross-references
CAS: 68302-57-8
PubChem: 7848890
PDB-CCD: ANW[PDBj]
LigandBox: D01828
NIKKAJI: J22.801J
